iYL1228: Murein Biosynthesis
Organism: Klebsiella pneumoniae subsp. pneumoniae MGH 78578
10 reactions and 9 genes.

reaction | equation | compartment | EC | gene rule | PMID
MDDCP5pp: Murein D,D-carboxypeptidase (murein5p3p) (periplasm) | H2O + Two linked disacharide pentapeptide and tripeptide murein units (uncrosslinked, middle of chain) => D-Alanine + Two linked disacharide tetrapeptide and tripeptide murein units (uncrosslinked, middle of chain) | periplasm | 3.4.16.4 | dacC [KPN_00871] or dacB [KPN_03592] or dacA [KPN_00664] or dacD [KPN_02468] | -
MPTG: Murein polymerizing transglycosylase | 2 Undecaprenyl-diphospho-N-acetylmuramoyl-(N-acetylglucosamine)-L-ala-D-glu-meso-2,6-diaminopimeloyl-D-ala-D-ala [cytosol] => 2 H+ [cytosol] + Two linked disacharide pentapeptide murein units (uncrosslinked, middle of chain) [periplasm] + 2 Undecaprenyl diphosphate [cytosol] | several | - | mrcB [KPN_00164] or pbpC [KPN_02849] or mrcA [KPN_03767] | -
MCTP1App: Murein crosslinking transpeptidase 1A:(A2pm->D-ala) (periplasm) | Two linked disacharide pentapeptide murein units (uncrosslinked, middle of chain) => D-Alanine + Two disacharide linked murein units, pentapeptide crosslinked tetrapeptide (A2pm->D-ala) (middle of chain) | periplasm | - | mrcB [KPN_00164] or mrcA [KPN_03767] or ftsI [KPN_00088] or mrdA [KPN_00667] | -
MDDCP1pp: Murein D,D-carboxypeptidase (murein5px4p) (periplasm) | H2O + Two disacharide linked murein units, pentapeptide crosslinked tetrapeptide (A2pm->D-ala) (middle of chain) => D-Alanine + Two disacharide linked murein units, tetrapeptide corsslinked tetrapeptide (A2pm->D-ala) (middle of chain) | periplasm | 3.4.16.4 | dacC [KPN_00871] or dacB [KPN_03592] or dacD [KPN_02468] or dacA [KPN_00664] | -
MCTP1Bpp: Murein crosslinking transpeptidase 1B:(A2pm->A2pm) (periplasm) | Two linked disacharide pentapeptide murein units (uncrosslinked, middle of chain) => D-Alanyl-D-alanine + Two disacharide linked murein units, pentapeptide corsslinked tripeptide (A2pm->A2pm) (middle of chain) | periplasm | - | mrcB [KPN_00164] or mrcA [KPN_03767] | -
MDDCP3pp: Murein D,D-carboxypeptidase (murein5p5p) (periplasm) | H2O + Two linked disacharide pentapeptide murein units (uncrosslinked, middle of chain) => D-Alanine + Two linked disacharide pentapeptide and tetrapeptide murein units (uncrosslinked, middle of chain) | periplasm | 3.4.16.4 | dacB [KPN_03592] or dacD [KPN_02468] or dacC [KPN_00871] or dacA [KPN_00664] | -
MDDCP4pp: Murein D,D-carboxypeptidase (murein5p4p) (periplasm) | H2O + Two linked disacharide pentapeptide and tetrapeptide murein units (uncrosslinked, middle of chain) => D-Alanine + Two linked disacharide tetrapeptide murein units (uncrosslinked, middle of chain) | periplasm | 3.4.16.4 | dacA [KPN_00664] or dacD [KPN_02468] or dacC [KPN_00871] or dacB [KPN_03592] | -
MPTG2: Murein polymerizing transglycosylase 2 (three linked units) | Two linked disacharide pentapeptide murein units (uncrosslinked, middle of chain) [periplasm] + Undecaprenyl-diphospho-N-acetylmuramoyl-(N-acetylglucosamine)-L-ala-D-glu-meso-2,6-diaminopimeloyl-D-ala-D-ala [cytosol] => H+ [cytosol] + Three linked disacharide pentapeptide murein units (uncrosslinked, middle of chain) [periplasm] + Undecaprenyl diphosphate [cytosol] | several | - | pbpC [KPN_02849] or mrcB [KPN_00164] or mrcA [KPN_03767] | -
MCTP2App: Murein crosslinking transpeptidase 1A:(A2pm->D-ala) (periplasm) | Three linked disacharide pentapeptide murein units (uncrosslinked, middle of chain) => 2 D-Alanine + Three disacharide linked murein units (pentapeptide crosslinked tetrapeptide (A2pm->D-ala) tetrapeptide corsslinked tetrapeptide (A2pm->D-ala)) (middle of chain) | periplasm | - | mrcA [KPN_03767] or mrcB [KPN_00164] or ftsI [KPN_00088] or mrdA [KPN_00667] | -
MDDCP2pp: Murein D,D-carboxypeptidase (murein5px4px4p) (periplasm) | H2O + Three disacharide linked murein units (pentapeptide crosslinked tetrapeptide (A2pm->D-ala) tetrapeptide corsslinked tetrapeptide (A2pm->D-ala)) (middle of chain) => D-Alanine + Three disacharide linked murein units (tetrapeptide crosslinked tetrapeptide (A2pm->D-ala) & tetrapeptide corsslinked tetrapeptide (A2pm->D-ala)) (middle of chain) | periplasm | 3.4.16.4 | dacB [KPN_03592] or dacD [KPN_02468] or dacC [KPN_00871] or dacA [KPN_00664] | -